GEX2 (SGD:S000001814)
Organism: Saccharomyces cerevisiae S288C
Type: Gene Ontology causal activity model

Annotated activities:
- GEX2 acts in glutathione transmembrane transport [PMID 21490148]
- GEX2 has proton transmembrane transporter activity [PMID 21490148]
Other statements:
- GEX2 (located in cell periphery) [PMID 26928762]
- GEX2 (located in plasma membrane) [PMID 21490148]
- GEX2 (located in vacuolar membrane) [PMID 21490148]